RHEA:48544: [phosphatase 2A protein]-leucine-carboxy methyltransferase

Enzyme classification: EC 2.1.1.233, [phosphatase 2A protein]-leucine-carboxy methyltransferase
Equation: [phosphatase 2A protein]-C-terminal L-leucine + S-adenosyl-L-methionine = [phosphatase 2A protein]-C-terminal L-leucine methyl ester + S-adenosyl-L-homocysteine
Left side:
- [phosphatase 2A protein]-C-terminal L-leucine: GENERIC:12134; reactive part C-terminal L-leucine residue (CHEBI:90516)
- S-adenosyl-L-methionine [S-adenosyl-L-methionine zwitterion]: CHEBI:59789; formula C15H23N6O5S, charge 1; SMILES C[S+](CC[C@H]([NH3+])C(=O)[O-])C[C@H]1O[C@@H](n2cnc3c(N)ncnc32)[C@H](O)[C@@H]1O
Right side:
- [phosphatase 2A protein]-C-terminal L-leucine methyl ester: GENERIC:12135; reactive part C-terminal L-leucine methyl ester residue (CHEBI:90517)
- S-adenosyl-L-homocysteine [S-adenosyl-L-homocysteine zwitterion]: CHEBI:57856; formula C14H20N6O5S, charge 0; SMILES Nc1ncnc2c1ncn2[C@@H]1O[C@H](CSCC[C@H]([NH3+])C(=O)[O-])[C@@H](O)[C@H]1O
Reaction SMILES (left to right): *N[C@@H](CC(C)C)C(=O)[O-].C[S+](CC[C@H]([NH3+])C(=O)[O-])C[C@H]1O[C@@H](N2C=NC3=C2N=CN=C3N)[C@H](O)[C@@H]1O>>*N[C@@H](CC(C)C)C(=O)OC.NC1=NC=NC2=C1N=CN2[C@@H]1O[C@H](CSCC[C@H]([NH3+])C(=O)[O-])[C@@H](O)[C@H]1O
Status: approved, chemically balanced.
Gene Ontology function: GO:0018423 protein C-terminal leucine carboxyl O-methyltransferase activity
Cross-references: MetaCyc RXN-12317

Enzymes curated in Swiss-Prot (21 proteins, 21 organisms):
- Arabidopsis thaliana (Mouse-ear cress): LCMT1, Leucine carboxyl methyltransferase 1 homolog (Q8VY08; experimental; PMID:21558554)
- Homo sapiens (Human): LCMT1, Leucine carboxyl methyltransferase 1 (Q9UIC8; experimental; PMID:10600115, PMID:21206058)
- Aspergillus fumigatus (strain ATCC MYA-4609 / CBS 101355 / FGSC A1100 / Af293) (Neosartorya fumigata): ppm1, Leucine carboxyl methyltransferase 1 (Q4WS57)
- Aspergillus nidulans (strain FGSC A4 / ATCC 38163 / CBS 112.46 / NRRL 194 / M139) (Emericella nidulans): ppm1, Leucine carboxyl methyltransferase 1 (Q5AQJ2)
- Bos taurus (Bovine): LCMT1, Leucine carboxyl methyltransferase 1 (Q3T0H0)
- Caenorhabditis briggsae: lcmt-1, Probable leucine carboxyl methyltransferase 1 (Q60YU0)
- Caenorhabditis elegans: lcmt-1, Leucine carboxyl methyltransferase 1 (P46554; by similarity)
- Candida albicans (strain SC5314 / ATCC MYA-2876) (Yeast): PPM1, Leucine carboxyl methyltransferase 1 (Q5A387)
- Candida glabrata (strain ATCC 2001 / BCRC 20586 / JCM 3761 / NBRC 0622 / NRRL Y-65 / CBS 138) (Yeast) (Nakaseomyces glabratus): PPM1, Leucine carboxyl methyltransferase 1 (Q6FUI5)
- Cryptococcus deneoformans (strain B-3501A) (Cryptococcus neoformans var. neoformans serotype D): PPM1, Leucine carboxyl methyltransferase 1 (P0CO57)
- Cryptococcus deneoformans (strain JEC21 / ATCC MYA-565) (Cryptococcus neoformans var. neoformans serotype D): PPM1, Leucine carboxyl methyltransferase 1 (P0CO56)
- Debaryomyces hansenii (strain ATCC 36239 / CBS 767 / BCRC 21394 / JCM 1990 / NBRC 0083 / IGC 2968) (Yeast) (Torulaspora hansenii): PPM1, Leucine carboxyl methyltransferase 1 (Q6BQD2)
- Eremothecium gossypii (strain ATCC 10895 / CBS 109.51 / FGSC 9923 / NRRL Y-1056) (Yeast) (Ashbya gossypii): PPM1, Leucine carboxyl methyltransferase 1 (Q759U5)
- Gibberella zeae (strain ATCC MYA-4620 / CBS 123657 / FGSC 9075 / NRRL 31084 / PH-1) (Wheat head blight fungus) (Fusarium graminearum): PPM1, Leucine carboxyl methyltransferase 1 (Q4ICG8)
- Kluyveromyces lactis (strain ATCC 8585 / CBS 2359 / DSM 70799 / NBRC 1267 / NRRL Y-1140 / WM37) (Yeast) (Candida sphaerica): PPM1, Leucine carboxyl methyltransferase 1 (Q6CWW0)
- Mycosarcoma maydis (Corn smut fungus) (Ustilago maydis): PPM1, Leucine carboxyl methyltransferase 1 (Q4P4G2)
- Neurospora crassa (strain ATCC 24698 / 74-OR23-1A / CBS 708.71 / DSM 1257 / FGSC 987): ppm-1, Leucine carboxyl methyltransferase 1 (Q7SAP7)
- Rattus norvegicus (Rat): Lcmt1, Leucine carboxyl methyltransferase 1 (Q6P4Z6)
- Saccharomyces cerevisiae (strain ATCC 204508 / S288c) (Baker's yeast): PPM1, Leucine carboxyl methyltransferase 1 (Q04081)
- Schizosaccharomyces pombe (strain 972 / ATCC 24843) (Fission yeast): ppm1, Leucine carboxyl methyltransferase 1 (O94257)
- Yarrowia lipolytica (strain CLIB 122 / E 150) (Yeast) (Candida lipolytica): PPM1, Leucine carboxyl methyltransferase 1 (Q6C997)

Literature: PMID:21206058, PMID:10600115
